Reaction: H2O + (S)(+)-Allantoin <-> Allantoate (SABIO-RK)

Arabidopsis thaliana: allantoinase (EC 3.5.2.5).
  - H2O + (S)(+)-Allantoin => Allantoate; recombinant; pH 8, 30 °C; Km((S)(+)-Allantoin) 0.005472 M, specific enz. activity 0.01622 katal g^-1, kcat/Km((S)(+)-Allantoin) 1.61e+05 M^-1 s^-1, kcat 879 s^-1, concentration((S)(+)-Allantoin) 0.0025 to 0.08 M
Escherichia coli: allantoinase (EC 3.5.2.5), allB (P77671). Source: Metal ion dependence of recombinant Escherichia coli allantoinase (PMID 12486048).
  - H2O + (S)(+)-Allantoin => Allantoate; cofactor Zn2+; rate law Michaelis-Menten; recombinant; pH 7.4, 37 °C; Km((S)(+)-Allantoin) 0.017 ± 0.0027 M, kcat 83.33 ± 4.167 s^-1, concentration((S)(+)-Allantoin) 0.0015 to 0.119 M, concentration(Zn2+) 0.0025 M, Vmax 0.001683 mol s^-1 g^-1
  - H2O + (S)(+)-Allantoin => Allantoate; cofactor Co2+; rate law Michaelis-Menten; recombinant; pH 7.4, 37 °C; Km((S)(+)-Allantoin) 0.0195 ± 0.0013 M, concentration((S)(+)-Allantoin) 0.0015 to 0.119 M, concentration(Co2+) 0.001 M, kcat 470 ± 9 s^-1
  - (S)(+)-Allantoin + H2O => Allantoate; cofactor Ni2+; rate law Michaelis-Menten; recombinant; pH 7.4, 37 °C; concentration(Ni2+) 0.001 M, Km((S)(+)-Allantoin) 0.0799 ± 0.0055 M, concentration((S)(+)-Allantoin) 0.0015 to 0.119 M, kcat 3.333 ± 0.08333 s^-1
  - H2O + (S)(+)-Allantoin => Allantoate; inhibited by 1,4-Dithiothreitol; cofactor Zn2+; rate law Competitive inhibition; recombinant; pH 7.4, 37 °C; concentration((S)(+)-Allantoin) 0.007 to 0.05 M, concentration(Zn2+) 0.0025 M, Ki(1,4-Dithiothreitol) 0.000237 M, concentration(1,4-Dithiothreitol) 0 to 0.001 M
  - (S)(+)-Allantoin + H2O => Allantoate; inhibited by 1,4-Dithiothreitol; cofactor Co2+; rate law Competitive inhibition; recombinant; pH 7.4, 37 °C; concentration(Co2+) 0.001 M, concentration(1,4-Dithiothreitol) 0 to 0.005 M, concentration((S)(+)-Allantoin) 0.01 to 0.08 M, Ki(1,4-Dithiothreitol) 0.000795 M
  - (S)(+)-Allantoin + H2O => Allantoate; recombinant; pH 7.4, 37 °C; concentration((S)(+)-Allantoin) 0.05 M, kcat 0.5783 s^-1
Glycine max: allantoinase (EC 3.5.2.5).
  - H2O + (S)(+)-Allantoin => Allantoate; recombinant; pH 8, 30 °C; Km((S)(+)-Allantoin) 0.01176 M, specific enz. activity 0.0266 katal g^-1, concentration((S)(+)-Allantoin) 0.0025 to 0.08 M, kcat 1484 s^-1, kcat/Km((S)(+)-Allantoin) 1.26e+05 M^-1 s^-1
  - (S)(+)-Allantoin + H2O => Allantoate; recombinant; pH 8, 30 °C; kcat/Km((S)(+)-Allantoin) 2.24e+05 M^-1 s^-1, specific enz. activity 0.0613 katal g^-1, kcat 3423 s^-1, Km((S)(+)-Allantoin) 0.01525 M, concentration((S)(+)-Allantoin) 0.0025 to 0.08 M
  - (S)(+)-Allantoin + H2O => Allantoate; recombinant; pH 8, 30 °C; Km((S)(+)-Allantoin) 0.01312 M, kcat 76 s^-1, concentration((S)(+)-Allantoin) 0.0025 to 0.08 M, kcat/Km((S)(+)-Allantoin) 5810 M^-1 s^-1, specific enz. activity 0.001367 katal g^-1
  - H2O + (S)(+)-Allantoin => Allantoate; recombinant; pH 8, 30 °C; concentration((S)(+)-Allantoin) 0.0025 to 0.08 M, specific enz. activity 0.01268 katal g^-1, kcat/Km((S)(+)-Allantoin) 4.11e+04 M^-1 s^-1, Km((S)(+)-Allantoin) 0.01709 M, kcat 701 s^-1